Pathway: ubiquinone biosynthesis
Organism: Xanthomonas oryzae pv. oryzae (strain MAFF 311018)

Class: Cofactor biosynthesis

Member: 3-demethoxyubiquinol 3-hydroxylase, gene coq7 (XOO3930), UniProt Q2NYE2, EC 1.14.99.60
  a 5-methoxy-2-methyl-3-(all-trans-polyprenyl)benzene-1,4-diol + AH2 + O2 = a 3-demethylubiquinol + A + H2O [RHEA:50908]
  Cofactors: Fe cation
  Location: Cell membrane; Peripheral membrane protein
  Evidence for the pathway: by sequence model
Member: 4-hydroxybenzoate octaprenyltransferase, gene ubiA (XOO0417), UniProt Q2P8F5, EC 2.5.1.39
  all-trans-octaprenyl diphosphate + 4-hydroxybenzoate = 4-hydroxy-3-(all-trans-octaprenyl)benzoate + diphosphate [RHEA:27782]
  Cofactors: Mg(2+)
  Location: Cell inner membrane; Multi-pass membrane protein
  Function: Catalyzes the prenylation of para-hydroxybenzoate (PHB) with an all-trans polyprenyl group. Mediates the second step in the final reaction sequence of ubiquinone-8 (UQ-8) biosynthesis, which is the condensation of the polyisoprenoid side chain with PHB, generating the first membrane-bound Q intermediate 3-octaprenyl-4-hydroxybenzoate.
  Evidence for the pathway: by sequence model
Member: Ubiquinone/menaquinone biosynthesis C-methyltransferase UbiE, gene ubiE (XOO3758), UniProt Q2NYW4, EC 2.1.1.163, 2.1.1.201
  a 2-demethylmenaquinol + S-adenosyl-L-methionine = a menaquinol + S-adenosyl-L-homocysteine + H(+) [RHEA:42640]
  a 2-methoxy-6-(all-trans-polyprenyl)benzene-1,4-diol + S-adenosyl-L-methionine = a 5-methoxy-2-methyl-3-(all-trans-polyprenyl)benzene-1,4-diol + S-adenosyl-L-homocysteine + H(+) [RHEA:28286]
  Function: Methyltransferase required for the conversion of demethylmenaquinol (DMKH2) to menaquinol (MKH2) and the conversion of 2-polyprenyl-6-methoxy-1,4-benzoquinol (DDMQH2) to 2-polyprenyl-3-methyl-6-methoxy-1,4-benzoquinol (DMQH2).
  Evidence for the pathway: by sequence model
Member: Ubiquinone biosynthesis O-methyltransferase, gene ubiG (XOO2548), UniProt Q2P2C4, EC 2.1.1.222, 2.1.1.64
  a 3-demethylubiquinol + S-adenosyl-L-methionine = a ubiquinol + S-adenosyl-L-homocysteine + H(+) [RHEA:44380]
  a 3-(all-trans-polyprenyl)benzene-1,2-diol + S-adenosyl-L-methionine = a 2-methoxy-6-(all-trans-polyprenyl)phenol + S-adenosyl-L-homocysteine + H(+) [RHEA:31411]
  Function: O-methyltransferase that catalyzes the 2 O-methylation steps in the ubiquinone biosynthetic pathway.
  Evidence for the pathway: by sequence model
Regulator: Probable protein kinase UbiB, gene ubiB (XOO0322), UniProt Q2P8Q0, EC 2.7.-.-
  Location: Cell inner membrane; Multi-pass membrane protein
  Function: Is probably a protein kinase regulator of UbiI activity which is involved in aerobic coenzyme Q (ubiquinone) biosynthesis.
